Relations of Homo sapiens AADAT in HumanCyc, through Pathway Commons
These relations were computed from reaction records, so a cited paper may support only one of the underlying steps.

AADAT catalyses a step that follows the step catalysed by ABAT [PMID 12126930, 18620547]; D2HGDH [PMID 7564244, 12126930, 13069505, 15070399, 16435184, 18056995 and 2 more]; GOT1 [PMID 7460273, 12126930, 18620547, 27827456]; GOT1L1 [PMID 12126930, 18620547]; GPT [PMID 1931970, 12126930, 18620547]; GPT2 [PMID 11863375, 12126930, 18620547]; IDH1 [PMID 12126930, 15173171, 18620547]; IDH2 [PMID 11969, 11278619, 12126930, 12207025, 13069505, 14832224 and 6 more]; L2HGDH [PMID 12126930, 13069505, 15385440, 15548604, 16005139, 18056995 and 2 more]; PSAT1 [PMID 12126930, 12633500, 18620547].
AADAT catalyses a step that precedes the step catalysed by ABAT [PMID 12126930, 18620547]; EARS2 [PMID 12126930, 13069505, 15779907, 18056995, 18056996, 18620547]; EPRS1 [PMID 12126930, 18620547]; FPGS [PMID 1409616, 8662720, 12126930, 13069505, 18056995, 18056996 and 1 more]; GAD1 [PMID 10673368, 12126930, 18620547]; GAD2 [PMID 10673368, 12126930, 18620547]; GCLC [PMID 9675072, 12126930, 16608839, 18620547]; GCLM [PMID 9675072, 12126930, 16608839, 18620547]; GLUL [PMID 8551033, 9359847, 12126930, 18620547, 19895308]; GOT1 [PMID 7460273, 12126930, 18620547, 27827456]; GOT1L1 [PMID 12126930, 18620547]; GPT [PMID 1931970, 12126930, 18620547]; GPT2 [PMID 11863375, 12126930, 18620547]; NAGS [PMID 7126172, 12126930, 12459178, 13069505, 15050968, 18056995 and 2 more]; PSAT1 [PMID 12126930, 12633500, 18620547]; RIMKLA [PMID 12126930, 18620547]; SLC17A6 [PMID 12126930, 18620547]; SLC17A7 [PMID 12126930, 18620547]; SLC17A8 [PMID 12126930, 18620547]; SLC3A2 [PMID 7358676, 12126930, 18620547]; SLC7A11 [PMID 7358676, 12126930, 18620547].